Glycine biosynthesis in Bordetella avium (strain 197N)

Class: Amino-acid biosynthesis

Sub-pathway: glycine from L-serine
Step 1 of 1: Serine hydroxymethyltransferase, gene glyA (BAV2961), UniProt Q2KV15, EC 2.1.2.1
  (6R)-5,10-methylene-5,6,7,8-tetrahydrofolate + glycine + H2O = (6S)-5,6,7,8-tetrahydrofolate + L-serine [RHEA:15481]
  Cofactors: pyridoxal 5'-phosphate
  Location: Cytoplasm
  Evidence for the pathway: by sequence model
